Antagonism, Thyroid Receptor leads to Decreased, myelin basic protein expression in oligodendrocytes
Key event relationship 3661, AOP-Wiki
Upstream event: Antagonism, Thyroid Receptor
Downstream event: Decreased, myelin basic protein expression in oligodendrocytes

Part of:
- Decreased thyroid hormone levels in the brain regulated via transport, metabolism and TR activation leading to decreased cognition and motor function (AOP 610)